Organism: Escherichia coli K-12 MG1655
General function: translation
Specific function: One of the primary rRNA binding proteins, this protein initially binds near the 5'-end of the 23S rRNA. It is important during the early stages of 50S assembly. It makes multiple contacts with different domains of the 23S rRNA in the assembled 50S subunit and ribosome.Protein L4 is a both a transcriptional repressor and a translational repressor protein; these two functions are independent of each other. It regulates transcription of the S10 operon (to which L4 belongs) by causing premature termination of transcription within the S10 leader; termination absolutely requires the NusA protein. L4 controls the translation of the S10 operon by binding to its mRNA. The regions of L4 that control regulation (residues 131-210) are different from those required for ribosome assembly (residues 89-103).Forms part of the polypeptide exit tunnel.Can regulate expression from Citrobacter freundii, Haemophilus influenzae, Morganella morganii, Salmonella typhimurium, Serratia marcescens, Vibrio cholerae and Yersinia enterocolitica (but not Pseudomonas aeruginosa) S10 leaders in vitro.

Gene Ontology
Function: cytosolic large ribosomal subunit; DNA-templated transcription, termination; negative regulation of translation; regulation of transcription, DNA-templated; response to antibiotic; RNA binding; rRNA binding; structural constituent of ribosome; translation; translation repressor activity

Protein: 50S ribosomal protein L4 (rplD, b3319, UniProt P60723)